# glucose-1-phosphate thymidylyltransferase
EC 2.7.7.24
Class: Transferases > Transferring phosphorus-containing groups > Nucleotidyltransferases
Systematic name: dTTP:alpha-D-glucose-1-phosphate thymidylyltransferase
Also called: glucose 1-phosphate thymidylyltransferase; dTDP-glucose synthase; dTDP-glucose pyrophosphorylase; thymidine diphosphoglucose pyrophosphorylase; thymidine diphosphate glucose pyrophosphorylase; TDP-glucose pyrophosphorylase

Reaction:
- dTTP + alpha-D-glucose 1-phosphate = diphosphate + dTDP-alpha-D-glucose

Reactions in KEGG:
- dTTP + D-Glucose 1-phosphate <=> Diphosphate + dTDP-glucose (R02328)

Substrates:
- dTTP; alpha-D-glucose 1-phosphate

Products:
- diphosphate; dTDP-alpha-D-glucose

Pathways:
- Amino sugar and nucleotide sugar metabolism (map00520)
- Streptomycin biosynthesis (map00521)
- Polyketide sugar unit biosynthesis (map00523)
- Acarbose and validamycin biosynthesis (map00525)
- O-Antigen nucleotide sugar biosynthesis (map00541)
- Metabolic pathways (map01100)
- Biosynthesis of secondary metabolites (map01110)

Comment:
- Involved in the biosynthesis of L-rhamnose in bacteria.

Orthologs:
- glucose-1-phosphate thymidylyltransferase (rfbA, rmlA, K00973): E. coli rfbA, rffH
- UDP-N-acetylglucosamine diphosphorylase / glucose-1-phosphate thymidylyltransferase / UDP-N-acetylgalactosamine diphosphorylase / glucosamine-1-phosphate N-acetyltransferase / galactosamine-1-phosphate N-acetyltransferase (K23144)

History:
- EC 2.7.7.24 created 1965

References:
- KORNFELD S and GLASER L. The enzymic synthesis of thymidine-linked sugars. I. Thymidine diphosphate glucose. J Biol Chem 236:1791-4 (1961) PMID:13753209
- PAZUR JH and SHUEY EW. The enzymatic synthesis of thymidine diphosphate glucose and its conversion to thymidine diphosphate rhamnose. J Biol Chem 236:1780-5 (1961) PMID:13733719
- Zuccotti S et al. Kinetic and crystallographic analyses support a sequential-ordered bi bi catalytic mechanism for Escherichia coli glucose-1-phosphate thymidylyltransferase. J Mol Biol 313:831-43 (2001) PMID:11697907
